MNXR180001: 3-octaprenyl-4-hydroxybenzoate carboxy-lyase

Reaction: 2-all-trans-octaprenylphenol (MNXM1368726) + CO2 (MNXM13) = 4-hydroxy-3-(all-trans-octaprenyl)benzoate (MNXM1368760) + ADP (MNXM40333)
Not balanced or not checked.
Compounds:
- 2-all-trans-octaprenylphenol (MNXM1368726; chebi:40407), C46H70O, charge 0, SMILES CC(C)=CCC/C(C)=C/CC/C(C)=C/CC/C(C)=C/CC/C(C)=C/CC/C(C)=C/CC/C(C)=C/CC/C(C)=C/CC1=C(O)C=CC=C1
- CO2 (MNXM13; chebi:16526), CO2, charge 0, SMILES O=C=O
- 4-hydroxy-3-(all-trans-octaprenyl)benzoate (MNXM1368760; chebi:1617), C47H69O3, charge -1, SMILES CC(C)=CCC/C(C)=C/CC/C(C)=C/CC/C(C)=C/CC/C(C)=C/CC/C(C)=C/CC/C(C)=C/CC/C(C)=C/CC1=CC(C(=O)[O-])=CC=C1O
- ADP (MNXM40333; chebi:456216), C10H12N5O10P2, charge -3, SMILES NC1=NC=NC2=C1N=CN2[C@@H]1O[C@H](COP(=O)([O-])OP(=O)([O-])[O-])[C@@H](O)[C@H]1O
EC numbers: 4.1.1.-

The same reaction in each source database:
- ModelSEED rxn31691 (3-octaprenyl-4-hydroxybenzoate carboxy-lyase; R04986_c): ADP + 3-Octaprenyl-4-hydroxybenzoate = CO2 + 2-Octaprenylphenol
